Schematic diagram of signaling pathway in mast cells activated by antigen/antibody reaction and smoke exposure in vivo and in vitro
Cigarette smoke exacerbates mouse allergic asthma through Smad proteins expressed in mast cells. Dae Yong Kim, et al. Respir Res. 2011;12(1):49-49. PMC3098800, F8

A schematic diagram of signaling pathway in mast cells activated by antigen/antibody reaction and smoke exposure in vivo and in vitro. The data suggest that smoke exposure induces TGF-β release from a variety of cells including mast cells. The released TGF-β activates mast cells through expression of Smad isoforms such as TβRI/pSmad3C and pSamd3L and subsequent activation of these proteins via MAP kinases. In this way, it exacerbates allergic asthma symptoms. Question mark (?) indicates TGF-β predicted to be produced by various cell types or indicates predicted signaling cascade. The dotted arrow indicates a response that was not determined in this study.
